A biochemical reaction

Equation:
(S)-3-Methyl-2-oxopentanoic acid + CoA + NAD+ <=> (S)-2-Methylbutanoyl-CoA + CO2 + NADH + H+

Compounds:
- NAD+ (C00003, C21H28N7O14P2)
- NADH (C00004, C21H29N7O14P2)
- CoA (C00010, C21H36N7O16P3S)
- CO2 (C00011, CO2)
- H+ (C00080, H)
- (S)-3-Methyl-2-oxopentanoic acid (C00671, C6H10O3)
- (S)-2-Methylbutanoyl-CoA (C15980, C26H44N7O17P3S)

Substrate-product pairs:
- NAD+ / NADH (RC00001)
- CoA / (S)-2-Methylbutanoyl-CoA (RC00004)
- (S)-3-Methyl-2-oxopentanoic acid / (S)-2-Methylbutanoyl-CoA (RC02856)

Pathways:
- 2-Oxocarboxylic acid metabolism (map01210)

Name of this reaction: (S)-3-methyl-2-oxopentanoate:NAD+ 2-oxidoreductase (CoA-methylbutanoylating)
KEGG reaction R03171

Enzymes:
- branched-chain alpha-keto acid dehydrogenase system (EC 1.2.1.25)

Orthologs:
- 2-oxoisovalerate dehydrogenase E1 component subunit alpha (BCKDHA, bkdA1, K00166): human BCKDHA; Arabidopsis AT1G21400, AT5G09300, AT5G34780
- 2-oxoisovalerate dehydrogenase E1 component subunit beta (BCKDHB, bkdA2, K00167): human BCKDHB; Arabidopsis BCDH_BETA1, DIN4
- dihydrolipoyl dehydrogenase (DLD, lpd, K00382): human DLD; budding yeast LPD1; Arabidopsis mtLPD1, LPD1, mtLPD2, AT4G16155; E. coli lpd
- 2-oxoisovalerate dehydrogenase E2 component (dihydrolipoyl transacylase) (DBT, bkdB, K09699): human DBT; Arabidopsis BCE2
- 2-oxoisovalerate dehydrogenase E1 component (bkdA, K11381)

Comment:
- multienzyme system: ec 1.2.4.4, ec 2.3.1.168 and ec 1.8.1.4
- multi-step reaction (see R04225+R03174+R07618)

Cross-references:
- RHEA: 30910
